Reaction: D-Lactate + Na+ <-> Na+ + D-Lactate (SABIO-RK)

Homo sapiens:
  D-Lactate + Na+ => Na+ + D-Lactate; rate law Michaelis-Menten; recombinant; pH 7.5; concentration(Na+) 0.1 M, Km(D-Lactate) 0.001088 ± 6.8e-05 M